retinoate biosynthesis II

Source: MetaCyc pathway diagram

Processes:
1. an all-trans-retinol-(plasma-retinol-binding-protein) => all-trans-retinol + a plasma retinol-binding protein
   catalysed by: PRBP [extracellular region]
2. all-trans-retinol + a cellular-retinol-binding protein => an all-trans retinol-[cellular-retinol-binding-protein]
   catalysed by: cellular retinol-binding protein 2; CRBP
3. NAD+ + H2O + an all-trans retinol-[cellular-retinol-binding-protein] => NADH + all-trans-retinoate + H+
   catalysed by: XD

Identifier: PWY-6875
